The Huwentoxin-1 (Huwentoxin-1) Family (TC 8.B.3)
=================================================

Transporter Classification Database family. Class 8: Accessory Factors Involved in Transport; subclass 8.B: Ribosomally synthesized protein/peptide toxins/agonists that target channels and carriers. Superfamily: Huwentoxin Superfamily. 7 transport systems.

8.B.3.1.1  Huwentoxin-1 precursor
  Example: Huwentoxin-1 precursor of Selenocosmia huwena (81 aas; P56676) [Spiders]
  Substrates: molecule
  Protein: P56676 - Mu/omega-theraphotoxin-Hs1a - Cyriopagopus schmidti (Chinese bird spider) (Haplopelma schmidti) - 1 TMS - Secreted
  Structures: 1QK6
  PMIDs: 14757201, 8212049, 8136023, 9028007, 10736477, 11024489, 9263120, 11051826
  Pfam: PF07740

8.B.3.1.2  Hainantoxin-4 (processed)
  Example: Hainantoxin-4 of Selenocosmia hainana (35 aas; P83471) [Spiders]
  Protein: P83471 - Mu-theraphotoxin-Hhn1b 1 - Cyriopagopus hainanus (Chinese bird spider) (Haplopelma hainanum) - Secreted
  Structures: 1NIY, 1RYG, 1RYV
  PMIDs: 12827284, 14512091, 12518233, 12098779, 15859335, 15201273
  Pfam: PF07740

8.B.3.1.3  Huwentoxin-4 precursor of 89 aas. This lethal neurotoxin acts selectively on tetrodotoxin-sensitive (TTX-S) voltage-gated sodium channels. A heterobivalent ligand (mu-conotoxin KIIIA (TC# 8.B.28.1.4), which occludes the pore of the NaV channels, and an analogue of huwentoxin-IV, a spider-venom peptide that allosterically modulates channel gating) slows ligand dissociation and enhances potency (Peschel et al. 2020).
  Example: Huwentoxin-4 precursor of Ornithoctonus huwena (Chinese bird spider) (Selenocosmia huwena) (Haplopelma schmidti) (P83303) [Spiders]
  Protein: P83303 - Huwentoxin-IV - Cyriopagopus schmidti (Chinese bird spider) (Haplopelma schmidti) - 1 TMS - Secreted
  Structures: 1MB6, 2M4X, 2M4Z, 2M50, 5T3M, 5TLR, 6W6O
  PMIDs: 14757201, 18482741, 12228241, 18628201
  Pfam: PF07740

8.B.3.1.4  Phrixotoxin 3. (β-stranded β-Theraphotoxin-Ps1A) Na+-channel blocker (Ono et al., 2011).
  Example: Phrixotoxin 3 of Paraphysa scrofa (P84510) [Tarantula]
  Protein: P84510 - Beta-theraphotoxin-Ps1a - Paraphysa scrofa (Chilean copper tarantula) (Phrixotrichus auratus) - Secreted
  Structures: 5WE3
  PMIDs: 16267209
  Pfam: PF07740

8.B.3.1.5  Jingzhaotoxin F7-10.36 of 34 aas. Interacts with and activates Kv2.1 and Nav1.5 channels (Tao et al. 2013; Tao et al. 2013).
  Example: Jingzhaotoxin F7 of Chilobrachys guangxiensis (chilobrachys jingzhao; chinese earth tiger tarantula) [Animals]
  Protein: P0CH54 - Jingzhaotoxin F7-10.36 - Chilobrachys guangxiensis (Chinese earth tiger tarantula) (Chilobrachys jingzhao) - Secreted

8.B.3.1.6  U24-Theraphotoxin-Cgla (U24-TRTx-Cg1a) or Jingzhaotoxin-27 (JZTx-27) of 79 aas and 1 N-terminal TMS. JZTx-27 traps the voltage sensor of NsVBa (TC# 1,A,1,14,8) in one of the deactivated states. In mammalian NaVs, JZTx-27 preferably inhibits the inactivation of NaV1.5 by targeting the fourth transmembrane domain. This peptide antagonist preferentially targets prokaryotic NaVs, but it stabilizes the NsVBa voltage sensor in the deactivated state (Tang et al. 2017).
  Example: JZTx-27 of Chilobrachys guangxiensis (Chinese earth tiger tarantula) (Chilobrachys jingzhao)
  Protein: B1P1H2 - U24-theraphotoxin-Cg1a - Chilobrachys guangxiensis (Chinese earth tiger tarantula) (Chilobrachys jingzhao) - 1 TMS - Secreted

8.B.3.1.9  GsMTx4 of 82 aas and one N-terminal TMS. This cationic hydrophobic peptide inhibits a lot of different Na+ and K+ channels and has antimicrobial activity (Gnanasambandam et al. 2017). It blocks mechanosensitive ion channels (also named stretch-activated channels or SACs), without having effect on whole-cell voltage-sensitive currents. Acts by partitioning into the membrane and perturbing the interface between the channel and the lipid bilayer without necessarily being in physical contact with the channel. Inhibits atrial fibrillation as well as the membrane motor of outer hair cells at low doses. It also binds to the voltage sensor of voltage-gated potassium channels from the archaebacterium Aeropyrum pernix (KvAP) without affecting channel gating. The presence of a 'disulfide through disulfide knot' structurally defines this protein as a knottin (Gnanasambandam et al. 2017).
  Example: GsMTx4 of Grammostola rosea (Chilean rose tarantula) (Grammostola spatulata)
  Protein: Q7YT39 - M-theraphotoxin-Gr1a - Grammostola rosea (Chilean rose tarantula) (Grammostola spatulata) - 1 TMS - Secreted
  Structures: 1LU8, 1TYK